Pathway figure: Tumor-penetrating nanosystem strongly suppresses breast tumor growth
Paper: Tumor-penetrating nanosystem strongly suppresses breast tumor growth. Shweta Sharma, et al. Nano Lett. ;17(3):1356-1364. PMC5819594, F1
Candidate Homo sapiens genes, from OCR of the figure and alias matching: NRP1, RDH5

Caption: The system is built on an elongated iron oxide NP (nanoworm; NW) scaffold, with multiple copies of a tandem peptide comprised of a homing peptide and a pro-apoptotic/cytotoxic peptide conjugated onto the surface of the NW. The tumor-homing peptide has two activities: the intact peptide binds to cell surface p32 on tumor vessel endothelium (and on tumor cells and tumor associated macrophages). The peptide is internalized into cells expressing cell surface p32 and transported to mitochondria. A truncated form of the peptide, created by proteolysis at the cell surface, subsequently binds to neuropilin-1 (NRP-1) through its CendR (R/KXXR/K) motif, which triggers a macropinocytosis-related transcytosis and trans-tissue transport pathway (CendR pathway). The NWs are swept into this pathway and out of the vasculature and into extravascular tumor tissue. The pro-apoptotic peptide serves the anti-cancer drug in the construct (see ref. for references).
